MNXR167859: reaction in the MetaNetX namespace

Reaction: 1-hexadecanoylglycerone 3-phosphate + octadecan-1-ol = hexadecanoate + 1-O-octadecylglycerone 3-phosphate + H(+)
Mass and charge balanced.

The same reaction in each source database:
- Rhea 40699: octadecan-1-ol + 1-hexadecanoylglycerone 3-phosphate = 1-O-octadecylglycerone 3-phosphate + hexadecanoate + H(+)
